EXT2 (Homo sapiens): relations recorded in HumanCyc
The pairs below are inferred automatically from reactions and complexes. Any citations are for those, not for the pair itself.

EXT2 catalyses a step that follows the step catalysed by SLC35D1 [PMID 9620772, 9756849]; UGDH [PMID 9620772, 9756849].
EXT2 catalyses a step that precedes the step catalysed by NME1 [PMID 9620772, 9756849, 9924799]; NME2 [PMID 9620772, 9756849, 9924799]; NME2P1 [PMID 9620772, 9756849]; NME3 [PMID 9620772, 9756849]; NME4 [PMID 9098850, 9620772, 9756849]; NME5 [PMID 9620772, 9756849]; NME6 [PMID 9620772, 9756849]; NME7 [PMID 9620772, 9756849]; RRM1 [PMID 9620772, 9756849, 16376858]; RRM2 [PMID 9620772, 9756849, 16376858]; RRM2B [PMID 9620772, 9756849].
EXT2 controls consumption of UDP-alpha-D-glucuronate(3-) [PMID 6496574, 7550340, 7711731, 8782816, 8894688, 8981950 and 10 more]; alpha-N-Acetyl-D-glucosaminyl-(1->4)-beta-D-glucuronosyl-(1->3)-beta-D-galactosyl-(1->3)-beta-D-galactosyl-(1->4)-beta-D-xylosylproteoglycan [PMID 9620772, 9756849].
EXT2 controls production of UDP(3-) [PMID 7550340, 8782816, 9037597, 9463333, 9473480, 9479495 and 7 more].
EXT2 is in a complex with EXT1 [PMID 10639137, 14681455, 36402845, 36593275].